cGAS- Stimulator of Interferon Genes Signaling in Central Nervous System Disorders
cGAS- Stimulator of Interferon Genes Signaling in Central Nervous System Disorders. Fengjuan Li, et al. Aging Dis. 2021 Oct;12(7):1658-1674. PMC8460300, F1

Activation of cGAS-STING signaling pathway. cGAS is activated by sensing cytosolic DNA either from pathogenic DNA or self-DNA. Activated cGAS utilizes ATP and GTP to produce the second messenger cGAMP. cGAMP binds to the ER adaptor STING, which can also be activated by CDNs derived from bacteria. Activated STING translocates from the ER to Golgi compartments and recruits TBK1, which further recruits IRF3 for phosphorylation and dimerization. The phosphorylated IRF3 dimer then enters the nucleus and functions in concert with NF-κB to induce the expression of type I IFNs and inflammatory cytokines.

Text mining of the figure suggests these Homo sapiens genes: STING1, CGAS, IFNA1, IRF3, CD40, ARHGEF7, ASCC1, H3P40, RELA, SYT1, GORASP1, WNK1, ATP8A2, MTG1, NFKB1
